Zytron Drug Metabolism (SMP0130743, PW132411)

Organism: Homo sapiens
Category: Metabolite Pathway / Metabolic

Description:
Zytron is a drug that is not metabolized by the human body as determined by current research and biotransformer analysis. Zytron passes through the liver and is then excreted from the body mainly through the kidney.

Proteins:
Solute carrier organic anion transporter family member 1B1 (SLCO1B1, Q9Y6L6)

Compounds and other labels in the diagram:
Liver

References:
PMID 29126136, PMID 10358072, PMID 10601278, PMID 10644574